Organism: Escherichia coli K-12 MG1655
EC: 3.4.11.18
General function: protein initiator methionine removal
Specific function: Removes the N-terminal methionine from nascent proteins. The N-terminal methionine is often cleaved when the second residue in the primary sequence is small and uncharged (Met-Ala-, Cys, Gly, Pro, Ser, Thr, or Val). Requires deformylation of the N(alpha)-formylated initiator methionine before it can be hydrolyzed.

Gene Ontology
Function: cytosol; ferrous iron binding; metalloaminopeptidase activity; protein initiator methionine removal

Protein: Methionine aminopeptidase (map, b0168, UniProt P0AE18)